ATP-binding cassette, subfamily B, bacterial MsbA
KEGG ortholog K11085
Symbol: msbA
EC: 7.5.2.6

[Pathways]
ABC transporters (map02010)

[Functional classification]
KEGG Orthology (KO) > Brite Hierarchies > Protein families: signaling and cellular processes > Transporters
Enzymes > 7. Translocases > 7.5  Catalysing the translocation of carbohydrates and their derivatives > 7.5.2  Linked to the hydrolysis of a nucleoside triphosphate > 7.5.2.6  ABC-type lipid A-core oligosaccharide transporter
Transporters > ABC transporters, eukaryotic type > ABCB (MDR/TAP) subfamily > ABCB-BAC subgroup

[Genes in model organisms]
Escherichia coli K-12 MG1655: msbA
Pseudomonas aeruginosa PAO1: msbA

[Cross-references]
COG: COG1132
TC: 3.A.1.106.1 3.A.1.106.20

[References]
Karow M and Georgopoulos C. The essential Escherichia coli msbA gene, a multicopy suppressor of null mutations in the htrB gene, is related to the universally conserved family of ATP-dependent translocators. Mol Microbiol 7:69-79 (1993) PMID:8094880
